PP7052: pathway-derived functional interactions
Reactome functional interaction network. Organism: Homo sapiens.

- PP7052 acts on [activation] HDAC1, HDAC4, KPNA2, KPNB1, MDM2, MGC16025, NUTF2, RAN, XPO1.
- PP7052 is functionally linked, without direction, to [same complex, same reaction, shared input] SUMO1.
- PP7052 is functionally linked, without direction, to [same complex, shared input] RANBP2, RANGAP1, UBE2I.
- PP7052 is functionally linked, without direction, to [same complex] NUP153, NUP210.